Drug: Telbivudine (USAN/INN)
KEGG drug D06675
Also called: Tyzeka (TN)

## Properties
Formula: C10H14N2O5
Exact mass: 242.0903
Mol weight: 242.23

## Efficacy
Antiviral, Reverse transcriptase inhibitor

## Diseases
Chronic hepatitis B

## Targets
HBV reverse transcriptase

## Pathways of the targets
Viral genome structure (ko03230)
Viral replication (ko03240)
Hepatitis B (ko05161)

## Class
Antiviral
DG01890  Nucleoside reverse transcriptase inhibitor (NRTI)
DG03346  Zidovudine type antiviral

## Classification
Anatomical Therapeutic Chemical (ATC) classification > J ANTIINFECTIVES FOR SYSTEMIC USE > J05 ANTIVIRALS FOR SYSTEMIC USE > J05A DIRECT ACTING ANTIVIRALS > J05AF Nucleoside and nucleotide reverse transcriptase inhibitors > J05AF11 Telbivudine
Drug groups > Antiviral > DG01890  Nucleoside reverse transcriptase inhibitor (NRTI) > DG03346  Zidovudine type antiviral
Antimicrobials > Antivirals > Genome replication inhibitor > HBV reverse transcriptase inhibitor
Antimicrobials abbreviations > Antivirals > Genome replication inhibitor > HBV reverse transcriptase inhibitor
New drug approvals in the USA [br08319.html] > New molecular entities and new therapeutic biological products
New drug approvals in Europe [br08329.html] > European public assessment reports (EPAR) authorised medicine
New drug approvals in the USA, Europe and Japan [br08328.html] > Approval dates by FDA, EMA and PMDA

## Comment
ATC code: J05AF11

## Cross-references
CAS: 3424-98-4
PubChem: 47208326
ChEBI: 63624
PDB-CCD: LLT[PDBj]
LigandBox: D06675
